Glycogen biosynthesis in Bacillus anthracis (strain A0248)

Class: Glycan biosynthesis

Member: 1,4-alpha-glucan branching enzyme GlgB, gene glgB (BAA_5135), UniProt C3PCL8, EC 2.4.1.18
  Transfers a segment of a (1->4)-alpha-D-glucan chain to a primary hydroxy group in a similar glucan chain.
  Function: Catalyzes the formation of the alpha-1,6-glucosidic linkages in glycogen by scission of a 1,4-alpha-linked oligosaccharide from growing alpha-1,4-glucan chains and the subsequent attachment of the oligosaccharide to the alpha-1,6 position.
  Evidence for the pathway: by sequence model
